Equation: 2-demethylmenaquinol-7 + S-adenosyl-L-methionine = menaquinol-7 + S-adenosyl-L-homocysteine + H(+)
Left side:
- 2-demethylmenaquinol-7: CHEBI:64806; formula C45H64O2, charge 0; SMILES CC(C)=CCC/C(C)=C/CC/C(C)=C/CC/C(C)=C/CC/C(C)=C/CC/C(C)=C/CC/C(C)=C/Cc1cc(O)c2ccccc2c1O
- S-adenosyl-L-methionine [S-adenosyl-L-methionine zwitterion]: CHEBI:59789; formula C15H23N6O5S, charge 1; SMILES C[S+](CC[C@H]([NH3+])C(=O)[O-])C[C@H]1O[C@@H](n2cnc3c(N)ncnc32)[C@H](O)[C@@H]1O
Right side:
- menaquinol-7: CHEBI:64834; formula C46H66O2, charge 0; SMILES CC(C)=CCC/C(C)=C/CC/C(C)=C/CC/C(C)=C/CC/C(C)=C/CC/C(C)=C/CC/C(C)=C/Cc1c(C)c(O)c2ccccc2c1O
- S-adenosyl-L-homocysteine [S-adenosyl-L-homocysteine zwitterion]: CHEBI:57856; formula C14H20N6O5S, charge 0; SMILES Nc1ncnc2c1ncn2[C@@H]1O[C@H](CSCC[C@H]([NH3+])C(=O)[O-])[C@@H](O)[C@H]1O
- H(+) [hydron]: CHEBI:15378; formula H, charge 1; SMILES [H+]
Reaction SMILES (left to right): CC(C)=CCC/C(C)=C/CC/C(C)=C/CC/C(C)=C/CC/C(C)=C/CC/C(C)=C/CC/C(C)=C/CC1=C(\O)C2=C(C=CC=C2)/C(O)=C\1.C[S+](CC[C@H]([NH3+])C(=O)[O-])C[C@H]1O[C@@H](N2C=NC3=C2N=CN=C3N)[C@H](O)[C@@H]1O>>CC(C)=CCC/C(C)=C/CC/C(C)=C/CC/C(C)=C/CC/C(C)=C/CC/C(C)=C/CC/C(C)=C/CC1=C(O)C2=CC=CC=C2C(O)=C1C.NC1=NC=NC2=C1N=CN2[C@@H]1O[C@H](CSCC[C@H]([NH3+])C(=O)[O-])[C@@H](O)[C@H]1O.[H+]
Status: approved, chemically balanced.
Specific form of: a 2-demethylmenaquinol + S-adenosyl-L-methionine = a menaquinol + S-adenosyl-L-homocysteine + H(+) (RHEA:42640)

Enzyme classification: EC 2.1.1.163, demethylmenaquinone methyltransferase
Gene Ontology function: GO:0043770 demethylmenaquinone methyltransferase activity
Cross-references: MetaCyc RXN-9191
Rhea entry RHEA:33255.
